Organism: Mus musculus
Source: Phospho.ELM

Substrates and sites (2):
- Ccnd1 (cyclin D1): T288 EEEAGLACTPTDVRDVDI; PMID 15075324
- Cdkn1b (cyclin dependent kinase inhibitor 1B): S10 MSNVRVSNGSPSLERMDARQ; PMID 15010468

Kinase or kinase group: DYRK1B (dual-specificity tyrosine phosphorylation regulated kinase 1b)
